Cholesterol, Dietary (part 1 of 3)
Rattus norvegicus, Comparative Toxicogenomics Database, MeSH D002791

Cholesterol, Dietary results in increased expression of mRNA:
- B2m, Cdk16, Cdo1, Cnp, Col2a1, Cox6a2, Cryab, Ctse, Dlg1, Dusp6, Eno1, Faah, Fabp4, Gtf2a2, Hbe1, Idh3g, Ifrd1, Igf1, Il1r2, Lgals9, Ly6i, Mdh1, Mgll, Mybph, Myh4, Myh6, Myl3, Pdap1, Plp1, Prkab1, Ptprc, RT1-Ba, Rt1-ec2, Serpine1, Sftpb, Tcrb, Unc50, Slc32a1 (PMID 17137605)
- Bbc3, Casp3, Il6, Smad2, Smad4, Tgfb1, Tp53 (PMID 27239252)
- Abca1, Cyp7a1, Lpl (PMID 14684380)
- Ednra, Mmp9, Nos2 (PMID 19505368)
- Abcb1b, Abcc3 (PMID 35654319)
- Acaca, Fasn (PMID 22579924)
- App (PMID 15093671)
- Cxcr2 (PMID 12852833)

Cholesterol, Dietary results in decreased expression of mRNA:
- Abcb1a, Abcc2, Abcg2, Cyp1a2, Cyp2b1, CYP2C1, Cyp2c11, Cyp2d1, Cyp2d2, Cyp2j3, Cyp3a2, Cyp3a23-3a1, Cyp4a1, Fmo1, Fmo3, Gstt1, Hnf4a, Nat1, Nr1h4, Nr1i2, Nr1i3, Pparg, Slc22a5, Slco1a1, SLCO1A2, Slco1b2, Sult1a1, Ugt1a1, Ugt1a3, Ugt1a9, Ugt2b7 (PMID 35654319)
- Afp, Atp1b1, B4galt6, Ccnd1, Cd1d1, Cd48, Col1a1, Col3a1, Dnase1l3, Hspa1a, Klf5, Maf, Map1b, Mmp14, Nudt2, Pla2g2a, St13, Stxbp1, Txnip, Wfdc2 (PMID 17137605)
- Lpl, Pnpla2 (PMID 22579924)

Cholesterol, Dietary results in increased expression of protein:
- Bax, Bcl2l11, Casp3, Cp, Crp, Fas, Il6, Mpo, Tnf (PMID 35734936)
- Cd40, Cd40lg, Selp (PMID 21574786)
- Ednra, Mmp9, Nos2 (PMID 19505368)
- Fasn, Pparg (PMID 27019295)
- Lep, Srebf1 (PMID 22579924)
- Cxcr2 (PMID 12852833)
- F7 (PMID 15670042)
- Gpt (PMID 27239252)
- Ins1 (PMID 33524448)
- Pla2g2a (PMID 19237014)

Cholesterol, Dietary results in decreased activity of protein:
- Cyp2b1, Cyp2c11, Cyp2d1, Cyp2e1, Ugt1a1, Ugt1a3, UGT1A6 (PMID 35654319)
- Cat (PMID 35734936)

Cholesterol, Dietary results in decreased expression of protein:
- Akt1, Bcl2, Casp9 (PMID 35734936)
- Cyp3a2, Cyp3a23-3a1 (PMID 35654319)
- Lep (PMID 33524448)
- Nr1h2 (PMID 21851829)

Cholesterol, Dietary results in increased activity of protein:
- Alox15 (PMID 35734936)
- Gpt (PMID 27019295)
- Nr1h3 (PMID 14684380)

Cholesterol, Dietary results in decreased secretion of protein:
- Adipoq (PMID 27019295)

Cholesterol, Dietary results in increased cleavage of protein:
- Casp3 (PMID 27239252)

Cholesterol, Dietary affects the activity of protein:
- Cat (PMID 10876104)

Interactions in context:
- [cocoa butter co-treated with Cholesterol, Dietary co-treated with Cholates] results in increased expression of A2M mRNA (PMID 25814186)
- [cocoa butter co-treated with Cholesterol, Dietary co-treated with Cholates] results in increased expression of A2M protein (PMID 25814186)
- [Cholesterol, Dietary co-treated with Cholic Acid] results in increased expression of ABCA1 mRNA (PMID 14684380)
- [Cholesterol, Dietary co-treated with Cholic Acid] results in increased expression of ABCB11 mRNA (PMID 14684380)
- [Cholesterol, Dietary co-treated with Cholic Acid] results in increased expression of ACACA mRNA (PMID 33845646)
- [Cholesterol, Dietary co-treated with Dietary Carbohydrates] results in increased expression of ACACA mRNA (PMID 22579924)
- Plant Preparations inhibits the reaction [Cholesterol, Dietary results in increased expression of ACACA mRNA] (PMID 22579924)
- zingerone inhibits the reaction [[Cholesterol, Dietary co-treated with Cholic Acid] results in increased expression of ACACA mRNA] (PMID 33845646)
- [Piracetam co-treated with Rosuvastatin Calcium] inhibits the reaction [[Sodium Chloride, Dietary co-treated with Cholesterol, Dietary co-treated with Coconut Oil] results in increased activity of ACHE protein] (PMID 28441890)
- Rosuvastatin Calcium inhibits the reaction [[Sodium Chloride, Dietary co-treated with Cholesterol, Dietary co-treated with Coconut Oil] results in increased activity of ACHE protein] (PMID 28441890)
- [Sodium Chloride, Dietary co-treated with Cholesterol, Dietary co-treated with Coconut Oil] results in increased activity of ACHE protein (PMID 28441890)
- [Cholesterol, Dietary co-treated with Cholic Acid] results in decreased expression of ACOX1 mRNA (PMID 33845646)
- zingerone inhibits the reaction [[Cholesterol, Dietary co-treated with Cholic Acid] results in decreased expression of ACOX1 mRNA] (PMID 33845646)
- [Cholesterol, Dietary co-treated with Cholic Acid] results in increased expression of ACSL1 mRNA (PMID 33845646)
- zingerone inhibits the reaction [[Cholesterol, Dietary co-treated with Cholic Acid] results in increased expression of ACSL1 mRNA] (PMID 33845646)
- [Dietary Fats co-treated with Cholesterol, Dietary co-treated with cyanoginosin LR] results in increased expression of ACTA2 mRNA (PMID 34740672)
- [Dietary Fats co-treated with Cholesterol, Dietary co-treated with cyanoginosin LR] results in increased expression of ACTA2 protein (PMID 34740672)
- oleuropein inhibits the reaction [Cholesterol, Dietary results in decreased secretion of ADIPOQ protein] (PMID 27019295)
- Lovastatin inhibits the reaction [Cholesterol, Dietary results in decreased expression of AKT1 protein] (PMID 35734936)
- withaferin A inhibits the reaction [Cholesterol, Dietary results in decreased expression of AKT1 protein] (PMID 35734936)
- Gliclazide inhibits the reaction [[Streptozocin co-treated with Cholesterol, Dietary] results in increased secretion of ALB protein] (PMID 14871415)
- [Streptozocin co-treated with Cholesterol, Dietary] results in increased secretion of ALB protein (PMID 14871415)
- Lovastatin inhibits the reaction [Cholesterol, Dietary results in increased activity of ALOX15 protein] (PMID 35734936)
- withaferin A inhibits the reaction [Cholesterol, Dietary results in increased activity of ALOX15 protein] (PMID 35734936)
- [Dietary Fats co-treated with Cholesterol, Dietary] results in increased expression of APP protein (PMID 28734741)
- [Dietary Fats co-treated with Cholesterol, Dietary] results in increased expression of APP protein alternative form (PMID 28734741)
- Donepezil inhibits the reaction [[Dietary Fats co-treated with Cholesterol, Dietary] results in increased expression of APP protein] (PMID 28734741)
- Donepezil inhibits the reaction [[Dietary Fats co-treated with Cholesterol, Dietary] results in increased expression of APP protein alternative form] (PMID 28734741)
- Probucol inhibits the reaction [[Dietary Fats co-treated with Cholesterol, Dietary] results in increased expression of APP protein alternative form] (PMID 28734741)
- Simvastatin inhibits the reaction [[Dietary Fats co-treated with Cholesterol, Dietary] results in increased expression of APP protein] (PMID 28734741)
- thymoquinone inhibits the reaction [[Dietary Fats co-treated with Cholesterol, Dietary] results in increased expression of APP protein] (PMID 28734741)
- thymoquinone inhibits the reaction [[Dietary Fats co-treated with Cholesterol, Dietary] results in increased expression of APP protein alternative form] (PMID 28734741)
- Triolein inhibits the reaction [[Dietary Fats co-treated with Cholesterol, Dietary] results in increased expression of APP protein] (PMID 28734741)
- Triolein inhibits the reaction [[Dietary Fats co-treated with Cholesterol, Dietary] results in increased expression of APP protein alternative form] (PMID 28734741)
- [Cholesterol, Dietary co-treated with Ethanol] results in decreased expression of AVP mRNA (PMID 22384198)
- Lovastatin inhibits the reaction [Cholesterol, Dietary results in increased expression of BAX protein] (PMID 35734936)
- withaferin A inhibits the reaction [Cholesterol, Dietary results in increased expression of BAX protein] (PMID 35734936)
- Rutin inhibits the reaction [Cholesterol, Dietary results in increased expression of BBC3 mRNA] (PMID 27239252)
- [cyanoginosin LR co-treated with Dietary Fats co-treated with Cholesterol, Dietary] results in decreased expression of BCL2 protein (PMID 34740672)
- Lovastatin inhibits the reaction [Cholesterol, Dietary results in decreased expression of BCL2 protein] (PMID 35734936)
- withaferin A inhibits the reaction [Cholesterol, Dietary results in decreased expression of BCL2 protein] (PMID 35734936)
- Lovastatin inhibits the reaction [Cholesterol, Dietary results in increased expression of BCL2L11 protein] (PMID 35734936)
- withaferin A inhibits the reaction [Cholesterol, Dietary results in increased expression of BCL2L11 protein] (PMID 35734936)
- [Dietary Fats co-treated with Cholesterol, Dietary co-treated with cyanoginosin LR] results in increased expression of BDKRB2 mRNA (PMID 34740672)
- [Dietary Fats co-treated with Cholesterol, Dietary co-treated with cyanoginosin LR] results in increased expression of BEX1 mRNA (PMID 34740672)
- [cyanoginosin LR co-treated with Dietary Fats co-treated with Cholesterol, Dietary] results in increased expression of BID protein (PMID 34740672)
- Lovastatin inhibits the reaction [Cholesterol, Dietary results in increased expression of CASP3 protein] (PMID 35734936)
- Rutin inhibits the reaction [Cholesterol, Dietary results in increased cleavage of CASP3 protein] (PMID 27239252)
- Rutin inhibits the reaction [Cholesterol, Dietary results in increased expression of CASP3 mRNA] (PMID 27239252)
- withaferin A inhibits the reaction [Cholesterol, Dietary results in increased expression of CASP3 protein] (PMID 35734936)
- [cyanoginosin LR co-treated with Dietary Fats co-treated with Cholesterol, Dietary] results in increased expression of CASP9 protein (PMID 34740672)
- Lovastatin inhibits the reaction [Cholesterol, Dietary results in decreased expression of CASP9 protein] (PMID 35734936)
- withaferin A inhibits the reaction [Cholesterol, Dietary results in decreased expression of CASP9 protein] (PMID 35734936)
- [Cholesterol, Dietary co-treated with Cholic Acid] results in decreased activity of CAT protein (PMID 33845646)
- [Dietary Fats co-treated with Cholesterol, Dietary] results in decreased expression of CAT mRNA (PMID 28734741)
- Lovastatin inhibits the reaction [Cholesterol, Dietary results in decreased activity of CAT protein] (PMID 35734936)
- thymoquinone inhibits the reaction [[Dietary Fats co-treated with Cholesterol, Dietary] results in decreased expression of CAT mRNA] (PMID 28734741)
- Triolein inhibits the reaction [[Dietary Fats co-treated with Cholesterol, Dietary] results in decreased expression of CAT mRNA] (PMID 28734741)
- withaferin A inhibits the reaction [Cholesterol, Dietary results in decreased activity of CAT protein] (PMID 35734936)
- zingerone inhibits the reaction [[Cholesterol, Dietary co-treated with Cholic Acid] results in decreased activity of CAT protein] (PMID 33845646)
- [Dietary Fats co-treated with Cholesterol, Dietary co-treated with cyanoginosin LR] results in decreased expression of CCL11 protein (PMID 34740672)
- alpha-Linolenic Acid inhibits the reaction [[Cholesterol, Dietary co-treated with NG-Nitroarginine Methyl Ester] results in increased expression of CCL2 protein] (PMID 29423081)
- alpha-Linolenic Acid inhibits the reaction [Particulate Matter promotes the reaction [[Cholesterol, Dietary co-treated with NG-Nitroarginine Methyl Ester] results in increased expression of CCL2 mRNA]] (PMID 29423081)
- alpha-Linolenic Acid inhibits the reaction [Particulate Matter promotes the reaction [[Cholesterol, Dietary co-treated with NG-Nitroarginine Methyl Ester] results in increased expression of CCL2 protein]] (PMID 29423081)
- [Cholesterol, Dietary co-treated with NG-Nitroarginine Methyl Ester] results in increased expression of CCL2 mRNA (PMID 29423081)
- [Cholesterol, Dietary co-treated with NG-Nitroarginine Methyl Ester] results in increased expression of CCL2 protein (PMID 29423081)
- Particulate Matter inhibits the reaction [alpha-Linolenic Acid inhibits the reaction [[Cholesterol, Dietary co-treated with NG-Nitroarginine Methyl Ester] results in increased expression of CCL2 protein]] (PMID 29423081)
- Particulate Matter promotes the reaction [[Cholesterol, Dietary co-treated with NG-Nitroarginine Methyl Ester] results in increased expression of CCL2 mRNA] (PMID 29423081)
- Particulate Matter promotes the reaction [[Cholesterol, Dietary co-treated with NG-Nitroarginine Methyl Ester] results in increased expression of CCL2 protein] (PMID 29423081)
- [Dietary Fats co-treated with Cholesterol, Dietary co-treated with cyanoginosin LR] results in increased expression of CCL5 protein (PMID 34740672)
- udenafil inhibits the reaction [Cholesterol, Dietary results in decreased expression of CCND1 mRNA] (PMID 17137605)
- [Dietary Fats co-treated with Cholesterol, Dietary co-treated with cyanoginosin LR] results in increased expression of CD24 mRNA (PMID 34740672)
- Resveratrol inhibits the reaction [Cholesterol, Dietary results in increased expression of CD40 protein] (PMID 21574786)
- Resveratrol inhibits the reaction [Cholesterol, Dietary results in increased expression of CD40LG protein] (PMID 21574786)
- [cocoa butter co-treated with Cholesterol, Dietary co-treated with Cholates] results in increased expression of COL1A1 mRNA (PMID 25814186)
- Resveratrol inhibits the reaction [[cocoa butter co-treated with Cholesterol, Dietary co-treated with Cholates] results in increased expression of COL1A1 mRNA] (PMID 25814186)
- udenafil inhibits the reaction [Cholesterol, Dietary results in increased expression of COX6A2 mRNA] (PMID 17137605)
- Lovastatin inhibits the reaction [Cholesterol, Dietary results in increased expression of CP protein] (PMID 35734936)
- withaferin A inhibits the reaction [Cholesterol, Dietary results in increased expression of CP protein] (PMID 35734936)
- [Dietary Fats co-treated with Cholesterol, Dietary co-treated with cyanoginosin LR] results in increased expression of CPA mRNA (PMID 34740672)
- [Cholesterol, Dietary co-treated with Cholic Acid] results in decreased expression of CPT1A mRNA (PMID 33845646)
- zingerone inhibits the reaction [[Cholesterol, Dietary co-treated with Cholic Acid] results in decreased expression of CPT1A mRNA] (PMID 33845646)
- [Cholesterol, Dietary co-treated with Ethanol] results in decreased expression of CRH mRNA (PMID 22384198)
- Lovastatin inhibits the reaction [Cholesterol, Dietary results in increased expression of CRP protein] (PMID 35734936)
- withaferin A inhibits the reaction [Cholesterol, Dietary results in increased expression of CRP protein] (PMID 35734936)
- [Dietary Fats co-treated with Cholesterol, Dietary co-treated with cyanoginosin LR] results in increased expression of CX3CL1 protein (PMID 34740672)
- [Dietary Fats co-treated with Cholesterol, Dietary co-treated with cyanoginosin LR] results in decreased expression of CXCL1 protein (PMID 34740672)
- [Dietary Fats co-treated with Cholesterol, Dietary co-treated with cyanoginosin LR] results in decreased expression of CXCL2 protein (PMID 34740672)
- [Dietary Fats co-treated with Cholesterol, Dietary co-treated with cyanoginosin LR] results in increased expression of CXCL5 protein (PMID 34740672)
- Estradiol inhibits the reaction [Cholesterol, Dietary results in increased expression of CXCR2 mRNA] (PMID 12852833)
- Estradiol inhibits the reaction [Cholesterol, Dietary results in increased expression of CXCR2 protein] (PMID 12852833)
- Cholesterol, Dietary results in decreased expression of and results in decreased activity of CYP1A2 protein (PMID 35654319)
- [Cholesterol, Dietary co-treated with Cholic Acid] results in decreased activity of CYP7A1 protein (PMID 14684380)
- [Cholesterol, Dietary co-treated with Cholic Acid] results in decreased expression of CYP7A1 mRNA (PMID 14684380)
- [Dietary Fats co-treated with Cholesterol, Dietary co-treated with cyanoginosin LR] results in decreased expression of DYRK4 mRNA (PMID 34740672)
- CPU0213 inhibits the reaction [Cholesterol, Dietary results in increased expression of EDNRA mRNA] (PMID 19505368)
- CPU0213 inhibits the reaction [Cholesterol, Dietary results in increased expression of EDNRA protein] (PMID 19505368)
- Simvastatin inhibits the reaction [Cholesterol, Dietary results in increased expression of EDNRA mRNA] (PMID 19505368)
- Simvastatin inhibits the reaction [Cholesterol, Dietary results in increased expression of EDNRA protein] (PMID 19505368)
- [Dietary Fats co-treated with Cholesterol, Dietary co-treated with cyanoginosin LR] results in increased expression of EPCAM mRNA (PMID 34740672)
- Lovastatin inhibits the reaction [Cholesterol, Dietary results in increased expression of FAS protein] (PMID 35734936)
- withaferin A inhibits the reaction [Cholesterol, Dietary results in increased expression of FAS protein] (PMID 35734936)
- [Cholesterol, Dietary co-treated with Cholic Acid] results in increased expression of FASN mRNA (PMID 33845646)
- [Cholesterol, Dietary co-treated with Dietary Carbohydrates] results in increased expression of FASN mRNA (PMID 22579924)
- oleuropein inhibits the reaction [Cholesterol, Dietary results in increased expression of FASN protein] (PMID 27019295)
- Plant Preparations inhibits the reaction [Cholesterol, Dietary results in increased expression of FASN mRNA] (PMID 22579924)
- zingerone inhibits the reaction [[Cholesterol, Dietary co-treated with Cholic Acid] results in increased expression of FASN mRNA] (PMID 33845646)
- [Dietary Fats co-treated with Cholesterol, Dietary co-treated with cyanoginosin LR] results in increased expression of FERMT1 mRNA (PMID 34740672)
- oleuropein inhibits the reaction [Cholesterol, Dietary results in increased activity of GPT protein] (PMID 27019295)
- [Ozone co-treated with Cholesterol, Dietary] results in increased activity of GPT protein (PMID 33524448)
- Rutin inhibits the reaction [Cholesterol, Dietary results in increased expression of GPT protein] (PMID 27239252)
- [Dietary Fats co-treated with Cholesterol, Dietary] results in decreased expression of GPX1 mRNA (PMID 28734741)
- Probucol inhibits the reaction [[Dietary Fats co-treated with Cholesterol, Dietary] results in decreased expression of GPX1 mRNA] (PMID 28734741)
- Simvastatin inhibits the reaction [[Dietary Fats co-treated with Cholesterol, Dietary] results in decreased expression of GPX1 mRNA] (PMID 28734741)
- thymoquinone inhibits the reaction [[Dietary Fats co-treated with Cholesterol, Dietary] results in decreased expression of GPX1 mRNA] (PMID 28734741)
- Triolein inhibits the reaction [[Dietary Fats co-treated with Cholesterol, Dietary] results in decreased expression of GPX1 mRNA] (PMID 28734741)
- Gliclazide inhibits the reaction [[Streptozocin co-treated with Cholesterol, Dietary] results in increased expression of ICAM1 protein] (PMID 14871415)
- [Streptozocin co-treated with Cholesterol, Dietary] results in increased expression of ICAM1 protein (PMID 14871415)
- alpha-Linolenic Acid inhibits the reaction [[Cholesterol, Dietary co-treated with NG-Nitroarginine Methyl Ester] results in increased expression of IFNG mRNA] (PMID 29423081)
- alpha-Linolenic Acid inhibits the reaction [[Cholesterol, Dietary co-treated with NG-Nitroarginine Methyl Ester] results in increased expression of IFNG protein] (PMID 29423081)
- alpha-Linolenic Acid inhibits the reaction [Particulate Matter promotes the reaction [[Cholesterol, Dietary co-treated with NG-Nitroarginine Methyl Ester] results in increased expression of IFNG mRNA]] (PMID 29423081)
- alpha-Linolenic Acid inhibits the reaction [Particulate Matter promotes the reaction [[Cholesterol, Dietary co-treated with NG-Nitroarginine Methyl Ester] results in increased expression of IFNG protein]] (PMID 29423081)
- [Cholesterol, Dietary co-treated with NG-Nitroarginine Methyl Ester] results in increased expression of IFNG mRNA (PMID 29423081)
- [Cholesterol, Dietary co-treated with NG-Nitroarginine Methyl Ester] results in increased expression of IFNG protein (PMID 29423081)
- [Dietary Fats co-treated with Cholesterol, Dietary co-treated with cyanoginosin LR] results in decreased expression of IFNG mRNA (PMID 34740672)
- [Dietary Fats co-treated with Cholesterol, Dietary co-treated with cyanoginosin LR] results in decreased expression of IFNG protein (PMID 34740672)
- Particulate Matter promotes the reaction [[Cholesterol, Dietary co-treated with NG-Nitroarginine Methyl Ester] results in increased expression of IFNG mRNA] (PMID 29423081)
- Particulate Matter promotes the reaction [[Cholesterol, Dietary co-treated with NG-Nitroarginine Methyl Ester] results in increased expression of IFNG protein] (PMID 29423081)
- [Dietary Fats co-treated with Cholesterol, Dietary co-treated with cyanoginosin LR] results in decreased expression of IL10 mRNA (PMID 34740672)
- [Dietary Fats co-treated with Cholesterol, Dietary co-treated with cyanoginosin LR] results in decreased expression of IL10 protein (PMID 34740672)
- [Dietary Fats co-treated with Cholesterol, Dietary co-treated with cyanoginosin LR] results in decreased expression of IL17A protein (PMID 34740672)
- [Dietary Fats co-treated with Cholesterol, Dietary co-treated with cyanoginosin LR] results in increased expression of IL18 protein (PMID 34740672)
- [Dietary Fats co-treated with Cholesterol, Dietary co-treated with cyanoginosin LR] results in decreased expression of IL1B protein (PMID 34740672)
- [Dietary Fats co-treated with Cholesterol, Dietary co-treated with cyanoginosin LR] results in decreased expression of IL2 protein (PMID 34740672)
- [Dietary Fats co-treated with Cholesterol, Dietary co-treated with cyanoginosin LR] results in increased expression of IL22RA1 mRNA (PMID 34740672)
- [Dietary Fats co-treated with Cholesterol, Dietary co-treated with cyanoginosin LR] results in decreased expression of IL4 protein (PMID 34740672)
- alpha-Linolenic Acid inhibits the reaction [[Cholesterol, Dietary co-treated with NG-Nitroarginine Methyl Ester] results in increased expression of IL6 mRNA] (PMID 29423081)
- alpha-Linolenic Acid inhibits the reaction [[Cholesterol, Dietary co-treated with NG-Nitroarginine Methyl Ester] results in increased expression of IL6 protein] (PMID 29423081)
- alpha-Linolenic Acid inhibits the reaction [Particulate Matter promotes the reaction [[Cholesterol, Dietary co-treated with NG-Nitroarginine Methyl Ester] results in increased expression of IL6 mRNA]] (PMID 29423081)
- alpha-Linolenic Acid inhibits the reaction [Particulate Matter promotes the reaction [[Cholesterol, Dietary co-treated with NG-Nitroarginine Methyl Ester] results in increased expression of IL6 protein]] (PMID 29423081)
- [Cholesterol, Dietary co-treated with NG-Nitroarginine Methyl Ester] results in increased expression of IL6 mRNA (PMID 29423081)
- [Cholesterol, Dietary co-treated with NG-Nitroarginine Methyl Ester] results in increased expression of IL6 protein (PMID 29423081)
- [Dietary Fats co-treated with Cholesterol, Dietary co-treated with cyanoginosin LR] results in decreased expression of IL6 protein (PMID 34740672)
